References for The Fatty Acid-mediated Proton Transport (FA-PT) Family (TC 2.B.35)
============================================================

Hamilton, J.A. (2007). New insights into the roles of proteins and lipids in membrane transport of fatty acids. Prostaglandins Leukot Essent Fatty Acids 77: 355-361.
Milger, K., T. Herrmann, C. Becker, D. Gotthardt, J. Zickwolf, R. Ehehalt, P.A. Watkins, W. Stremmel, and J. Füllekrug. (2006). Cellular uptake of fatty acids driven by the ER-localized acyl-CoA synthetase FATP4. J Cell Sci 119: 4678-4688.
Pohl, J., A. Ring, T. Hermann, and W. Stremmel. (2004). Role of FATP in parenchymal cell fatty acid uptake. Biochim. Biophys. Acta. 1686: 1-6.